LFY regulon (part 1 of 4)
Arabidopsis thaliana, AGRIS AtRegNet

Regulator gene: AT5G61850, floral meristem identity control protein LEAFY (LFY)

Activated targets (2404):
- CAL (AT1G26310), K-box region and MADS-box transcription factor family protein: direct, William et al. 2004, PMID 14736918
- BGLU15 (AT2G44450), beta glucosidase 15: direct, William et al. 2004, PMID 14736918
- AT3G19390, Granulin repeat cysteine protease family protein: direct, William et al. 2004, PMID 14736918
- AT1G61830, miscRNA: direct, William et al. 2004, PMID 14736918
- ASN1 (AT3G47340), glutamine-dependent asparagine synthase 1: direct, William et al. 2004, PMID 14736918
- SUS4 (AT3G43190), sucrose synthase 4: direct, William et al. 2004, PMID 14736918
- AT3G52470, Late embryogenesis abundant (LEA) hydroxyproline-rich glycoprotein family: direct, William et al. 2004, PMID 14736918
- AT4G14090, UDP-Glycosyltransferase superfamily protein: direct, William et al. 2004, PMID 14736918
- ACR7 (AT4G22780), ACT domain repeat 7: direct, William et al. 2004, PMID 14736918
- MYB17 (AT3G61250), myb domain protein 17: direct, William et al. 2004, PMID 14736918
- TLP8 (AT1G16070), tubby like protein 8: direct, William et al. 2004, PMID 14736918
- AT5G60630, uncharacterized protein: direct, William et al. 2004, PMID 14736918
- HB51 (AT5G03790), homeobox 51: direct, William et al. 2004, PMID 14736918
- AT5G03230, senescence regulator (Protein of unknown function, DUF584): direct, William et al. 2004, PMID 14736918
- AT1G01170, ozone-responsive stress-like protein (DUF1138): direct
- AT1G01180, S-adenosyl-L-methionine-dependent methyltransferases superfamily protein: direct
- MIR165a (AT1G01183), ncRNA: direct
- AT1G01490, Heavy metal transport/detoxification superfamily protein: direct
- AT1G01500, Erythronate-4-phosphate dehydrogenase family protein: direct
- GPAT4 (AT1G01610), glycerol-3-phosphate acyltransferase 4: direct
- PIP1C (AT1G01620), plasma membrane intrinsic protein 1C: direct
- AT1G01630, Sec14p-like phosphatidylinositol transfer family protein: direct
- AT1G01670, RING/U-box superfamily protein: direct
- PUB54 (AT1G01680), plant U-box 54: direct
- AT1G01710, acyl-CoA thioesterase II: direct
- ATAF1 (AT1G01720), NAC (No Apical Meristem) domain transcriptional regulator superfamily protein: direct
- AT1G02180, ferredoxin-like protein: direct
- AT1G02190, Fatty acid hydroxylase superfamily: direct
- AT1G02228, pseudo: direct
- NAC004 (AT1G02230), NAC domain containing protein 4: direct
- GL22 (AT1G02335), germin-like protein subfamily 2 member 2 precursor: direct
- AT1G02350, protoporphyrinogen oxidase-like protein: direct
- AT1G02360, Chitinase family protein: direct
- AT1G02630, Nucleoside transporter family protein: direct
- BXL2 (AT1G02640), beta-xylosidase 2: direct
- UVH6 (AT1G03190), RAD3-like DNA-binding helicase protein: direct
- AT1G03200, uncharacterized protein: direct
- AT1G03240, uncharacterized protein: direct
- AT1G03250, R3H domain protein: direct
- AT1G03280, Transcription factor TFIIE, alpha subunit: direct
- AT1G03290, ELKS/Rab6-interacting/CAST family protein: direct
- PHB2 (AT1G03860), prohibitin 2: direct
- AT1G04150, C2 calcium/lipid-binding plant phosphoribosyltransferase family protein: direct
- XIB (AT1G04160), myosin XI B: direct
- AXR3 (AT1G04250), AUX/IAA transcriptional regulator family protein: direct
- EFE (AT1G05010), ethylene-forming enzyme: direct
- AT1G05020, ENTH/ANTH/VHS superfamily protein: direct
- AT1G05430, uncharacterized protein: direct
- AT1G05440, C-8 sterol isomerase: direct
- PDE247 (AT1G05750), Tetratricopeptide repeat (TPR)-like superfamily protein: direct
- AT1G05790, lipase class 3 family protein: direct
- AT1G05970, RNA-binding (RRM/RBD/RNP motifs) family protein: direct
- AT1G05980, tRNA-Thr: direct
- AT1G06148, uncharacterized protein: direct
- ARA-2 (AT1G06400), Ras-related small GTP-binding family protein: direct
- TPS7 (AT1G06410), trehalose-phosphatase/synthase 7: direct
- EXO70B2 (AT1G07000), exocyst subunit exo70 family protein B2: direct
- SLP1 (AT1G07010), Calcineurin-like metallo-phosphoesterase superfamily protein: direct
- AT1G07200, Double Clp-N motif-containing P-loop nucleoside triphosphate hydrolases superfamily protein: direct
- AT1G07210, Ribosomal protein S18: direct
- AT1G07280, Tetratricopeptide repeat (TPR)-like superfamily protein: direct
- AT1G07380, Neutral/alkaline non-lysosomal ceramidase: direct
- RLP1 (AT1G07390), receptor like protein 1: direct
- AT1G07440, NAD(P)-binding Rossmann-fold superfamily protein: direct
- AT1G07450, NAD(P)-binding Rossmann-fold superfamily protein: direct
- AT1G07520, GRAS family transcription factor: direct
- SCL14 (AT1G07530), SCARECROW-like 14: direct
- AT1G07550, Leucine-rich repeat protein kinase family protein: direct
- APK1A (AT1G07570), Protein kinase superfamily protein: direct
- AT1G07580, tRNA-Ala: direct
- ATOBGM (AT1G07620), GTP-binding protein Obg/CgtA: direct
- PLL5 (AT1G07630), pol-like 5: direct
- OBP2 (AT1G07640), Dof-type zinc finger DNA-binding family protein: direct
- AT1G07650, Leucine-rich repeat transmembrane protein kinase: direct
- LBD1 (AT1G07900), LOB domain-containing protein 1: direct
- AT1G07901, uncharacterized protein: direct
- AT1G08240, tRNA-Gly: direct
- ADT6 (AT1G08250), arogenate dehydratase 6: direct
- TIL1 (AT1G08260), DNA polymerase epsilon catalytic subunit: direct
- DCP1 (AT1G08370), decapping 1: direct
- PSAO (AT1G08380), photosystem I subunit O: direct
- AT1G08390, recQ-mediated instability-like protein: direct
- PPCK1 (AT1G08650), phosphoenolpyruvate carboxylase kinase 1: direct
- MGP2 (AT1G08660), MALE GAMETOPHYTE DEFECTIVE 2: direct
- ESL1 (AT1G08920), ERD (early response to dehydration) six-like 1: direct
- ERD6 (AT1G08930), Major facilitator superfamily protein: direct
- AT1G08985, AP2/B3-like transcriptional factor family protein: direct
- NP1 (AT1G09000), NPK1-related protein kinase 1: direct
- AT1G09130, ATP-dependent caseinolytic (Clp) protease/crotonase family protein: direct
- SR30 (AT1G09140), SERINE-ARGININE PROTEIN 30: direct
- AT1G09150, pseudouridine synthase and archaeosine transglycosylase (PUA) domain-containing protein: direct
- PP2-B15 (AT1G09155), phloem protein 2-B15: direct
- AT1G09157, transmembrane protein, putative (DUF679): direct
- CRB (AT1G09340), chloroplast RNA binding protein: direct
- GolS3 (AT1G09350), galactinol synthase 3: direct
- AT1G09650, F-box and associated interaction domains-containing protein: direct
- AT1G09660, RNA-binding KH domain-containing protein: direct
- SUT4 (AT1G09960), sucrose transporter 4: direct
- AT1G09980, Putative serine esterase family protein: direct
- AT1G09995, DNA repair DEAD helicase RAD3/XP-D subfamily protein: direct
- AT1G10000, Ribonuclease H-like superfamily protein: direct
- AT1G10090, Early-responsive to dehydration stress protein (ERD4): direct
- AT1G10095, Protein prenylyltransferase superfamily protein: direct
- WLIM1 (AT1G10200), GATA type zinc finger transcription factor family protein: direct
- MPK1 (AT1G10210), mitogen-activated protein kinase 1: direct
- AT1G10280, Core-2/I-branching beta-1,6-N-acetylglucosaminyltransferase family protein: direct
- ADL6 (AT1G10290), dynamin-like protein 6: direct
- AT1G10652: direct
- AT1G10657, uncharacterized protein: direct
- AT1G10747, maternally expressed family protein: direct
- AT1G10750, carboxyl-terminal peptidase, putative (DUF239): direct
- TIF3H1 (AT1G10840), translation initiation factor 3 subunit H1: direct
- AT1G10850, Leucine-rich repeat protein kinase family protein: direct
- AT1G10865, cytochrome C oxidase assembly factor: direct
- AGD4 (AT1G10870), ARF-GAP domain 4: direct
- STP1 (AT1G11260), sugar transporter 1: direct
- MLO2 (AT1G11310), Seven transmembrane MLO family protein: direct
- AT1G11320, GDSL esterase/lipase: direct
- AT1G11360, Adenine nucleotide alpha hydrolases-like superfamily protein: direct
- AT1G11362, Plant invertase/pectin methylesterase inhibitor superfamily protein: direct
- AT1G11700, senescence regulator (Protein of unknown function, DUF584): direct
- AT1G11780, oxidoreductase, 2OG-Fe(II) oxygenase family protein: direct
- AT1G11785, uncharacterized protein: direct
- AT1G12100, Bifunctional inhibitor/lipid-transfer protein/seed storage 2S albumin superfamily protein: direct
- AT1G12120, hypothetical protein (DUF863): direct
- FMO (AT1G12200), Flavin-binding monooxygenase family protein: direct
- AT1G12423: direct
- ARK3 (AT1G12430), armadillo repeat kinesin 3: direct
- AT1G12440, A20/AN1-like zinc finger family protein: direct
- AT1G12450, SNARE associated Golgi protein family: direct
- AT1G13000, transmembrane protein, putative (DUF707): direct
- AT1G13010, tRNA-Arg: direct
- RAV1 (AT1G13260), uncharacterized protein: direct
- AT1G13360, uncharacterized protein: direct
- AT1G13830, Carbohydrate-binding X8 domain superfamily protein: direct
- AT1G13840, tRNA-Ala: direct
- AT1G13920, Remorin family protein: direct
- AT1G13930, oleosin-B3-like protein: direct
- AT1G14315, F-box and associated interaction domains-containing protein: direct
- SAC52 (AT1G14320), Ribosomal protein L16p/L10e family protein: direct
- UTR3 (AT1G14360), UDP-galactose transporter 3: direct
- APK2A (AT1G14370), protein kinase 2A: direct
- MIOX1 (AT1G14520), myo-inositol oxygenase 1: direct
- THH1 (AT1G14530), tobamovirus multiplication-like protein (DUF1084): direct
- AT1G14550, Peroxidase superfamily protein: direct
- AT1G14560, Mitochondrial substrate carrier family protein: direct
- AT1G14570, UBX domain-containing protein: direct
- DECOY (AT1G14620), decoy: direct
- AT1G14630, XRI1-like protein: direct
- TTA1 (AT1G14740), class I heat shock protein, putative (DUF1423): direct
- SDS (AT1G14750), Cyclin family protein: direct
- GAI (AT1G14920), GRAS family transcription factor family protein: direct
- QSOX1 (AT1G15020), quiescin-sulfhydryl oxidase 1: direct
- AT1G15030, hypothetical protein (DUF789): direct
- GA3OX1 (AT1G15550), gibberellin 3-oxidase 1: direct
- CYCA2;3 (AT1G15570), CYCLIN A2;3: direct
- AT1G15670, Galactose oxidase/kelch repeat superfamily protein: direct
- AT1G16080, nuclear protein: direct
- UBP15 (AT1G17110), ubiquitin-specific protease 15: direct
- CAT8 (AT1G17120), cationic amino acid transporter 8: direct
- ICR1 (AT1G17140), interactor of constitutive active rops 1: direct
- AT1G17145, RING/U-box superfamily protein: direct
- AT1G17147, VQ motif-containing protein: direct
- UBP1B (AT1G17370), oligouridylate binding protein 1B: direct
- JAZ5 (AT1G17380), jasmonate-zim-domain protein 5: direct
- HAB2 (AT1G17550), homology to ABI2: direct
- NOF1 (AT1G17690), U3 small nucleolar RNA-associated protein: direct
- PRA1.F1 (AT1G17700), prenylated RAB acceptor 1.F1: direct
- AT1G17744, uncharacterized protein: direct
- PEPR2 (AT1G17750), PEP1 receptor 2: direct
- EGY3 (AT1G17870), ethylene-dependent gravitropism-deficient and yellow-green-like 3: direct
- BTF3 (AT1G17880), basic transcription factor 3: direct
- GER2 (AT1G17890), NAD(P)-binding Rossmann-fold superfamily protein: direct
- AT1G18210, Calcium-binding EF-hand family protein: direct
- AT1G18390, Serine/Threonine kinase family catalytic domain protein: direct
- BEE1 (AT1G18400), BR enhanced expression 1: direct
- AT1G18490, 2-aminoethanethiol dioxygenase, putative (DUF1637): direct
- MAML-4 (AT1G18500), methylthioalkylmalate synthase-like 4: direct
- AT1G18560, BED zinc finger and hAT dimerization domain-containing protein: direct
- SOT17 (AT1G18590), sulfotransferase 17: direct
- RBL12 (AT1G18600), RHOMBOID-like protein 12: direct
- ARR7 (AT1G19050), response regulator 7: direct
- AT1G19060, hypothetical protein (DUF626): direct
- AT1G19660, Wound-responsive family protein: direct
- CLH1 (AT1G19670), chlorophyllase 1: direct
- ABCI14 (AT1G19800), trigalactosyldiacylglycerol 1: direct
- AT1G19830, SAUR-like auxin-responsive protein family: direct
- AT1G19835, filament-like protein (DUF869): direct
- AT1G19840, SAUR-like auxin-responsive protein family: direct
- iqd32 (AT1G19870), IQ-domain 32: direct
- AT1G19880, Regulator of chromosome condensation (RCC1) family protein: direct
- AT1G20300, Pentatricopeptide repeat (PPR) superfamily protein: direct
- AT1G20430, uncharacterized protein: direct
- COR47 (AT1G20440), cold-regulated 47: direct
- AT1G20480, AMP-dependent synthetase and ligase family protein: direct
- AT1G20490, AMP-dependent synthetase and ligase family protein: direct
- AT1G20500, AMP-dependent synthetase and ligase family protein: direct
- OPCL1 (AT1G20510), OPC-8:0 CoA ligase1: direct
- AT1G20515, ncRNA: direct
- CAT3 (AT1G20620), catalase 3: direct
- CAT1 (AT1G20630), catalase 1: direct
- AT1G21000, PLATZ transcription factor family protein: direct
- AT1G21010, poly polymerase: direct
- AT1G21140, Vacuolar iron transporter (VIT) family protein: direct
- AT1G21326, VQ motif-containing protein: direct
- AT1G21327: direct
- AT1G21395, uncharacterized protein: direct
- SCL1 (AT1G21450), SCARECROW-like 1: direct
- SWEET1 (AT1G21460), Nodulin MtN3 family protein: direct
- AT1G21520, uncharacterized protein: direct
- AT1G21590, kinase with adenine nucleotide alpha hydrolases-like domain-containing protein: direct
- PTAC6 (AT1G21600), plastid transcriptionally active 6: direct
- AT1G21610, wound-responsive family protein: direct
- UGT85A3 (AT1G22380), UDP-glucosyl transferase 85A3: direct
- UGT85A1 (AT1G22400), UDP-Glycosyltransferase superfamily protein: direct
- AT1G22403, ncRNA: direct
- AT1G22410, Class-II DAHP synthetase family protein: direct
- AT1G22560, pseudo: direct
- AT1G22570, Major facilitator superfamily protein: direct
- AT1G22680, uncharacterized protein: direct
- AT1G22690, Gibberellin-regulated family protein: direct
- AT1G22700, Tetratricopeptide repeat (TPR)-like superfamily protein: direct
- SUC2 (AT1G22710), sucrose-proton symporter 2: direct
- AT1G22730, MA3 domain-containing protein: direct
- RABG3B (AT1G22740), RAB GTPase homolog G3B: direct
- PAB3 (AT1G22760), poly(A) binding protein 3: direct
- AT1G22767: direct
- AT1G22810, Integrase-type DNA-binding superfamily protein: direct
- AT1G22830, Tetratricopeptide repeat (TPR)-like superfamily protein: direct
- AT1G23070, organic solute transporter ostalpha protein (DUF300): direct
- AT1G23074: direct
- PIN7 (AT1G23080), Auxin efflux carrier family protein: direct
- AT1G23100, GroES-like family protein: direct
- AT1G23390, Kelch repeat-containing F-box family protein: direct
- CAF2 (AT1G23400), RNA-binding CRS1 / YhbY (CRM) domain-containing protein: direct
- AT1G23710, hypothetical protein (DUF1645): direct
- RSZ21 (AT1G23860), RS-containing zinc finger protein 21: direct
- TPS9 (AT1G23870), trehalose-phosphatase/synthase 9: direct
- AT1G24140, Matrixin family protein: direct
- AT1G24145, uncharacterized protein: direct
- AT1G24160, triadin: direct
- LGT9 (AT1G24170), Nucleotide-diphospho-sugar transferases superfamily protein: direct
- AT1G24265, bZIP transcription factor, putative (DUF1664): direct
- AT1G24530, Transducin/WD40 repeat-like superfamily protein: direct
- ZFP7 (AT1G24625), zinc finger protein 7: direct
- AT1G25240, ENTH/VHS/GAT family protein: direct
- IDD16 (AT1G25250), indeterminate(ID)-domain 16: direct
- AT1G25275, thionin-like protein: direct
- TLP10 (AT1G25280), tubby like protein 10: direct
- AT1G25390, Protein kinase superfamily protein: direct
- AT1G25400, uncharacterized protein: direct
- BBX15 (AT1G25440), B-box type zinc finger protein with CCT domain-containing protein: direct
- KCS5 (AT1G25450), 3-ketoacyl-CoA synthase 5: direct
- PFT1 (AT1G25540), phytochrome and flowering time regulatory protein (PFT1): direct
- AT1G25550, myb-like transcription factor family protein: direct
- TEM1 (AT1G25560), AP2/B3 transcription factor family protein: direct
- AT1G25570, Di-glucose binding protein with Leucine-rich repeat domain-containing protein: direct
- SOG1 (AT1G25580), NAC (No Apical Meristem) domain transcriptional regulator superfamily protein: direct
- AT1G26550, FKBP-like peptidyl-prolyl cis-trans isomerase family protein: direct
- AT1G26558, ncRNA: direct
- AT1G26940, Cyclophilin-like peptidyl-prolyl cis-trans isomerase family protein: direct
- AT1G27110, Tetratricopeptide repeat (TPR)-like superfamily protein: direct
- AT1G27120, Galactosyltransferase family protein: direct
- AT1G27210, ARM repeat superfamily protein: direct
- AT1G27213: direct
- AT1G27220, paired amphipathic helix repeat-containing protein: direct
- HK3 (AT1G27320), histidine kinase 3: direct
- AT1G27330, Ribosome associated membrane protein RAMP4: direct
- GUT2 (AT1G27440), Exostosin family protein: direct
- APT1 (AT1G27450), adenine phosphoribosyl transferase 1: direct
- AT1G27470, transducin family protein / WD-40 repeat family protein: direct
- AT1G27480, alpha/beta-Hydrolases superfamily protein: direct
- AT1G27750, nucleic acid binding protein: direct
- AT1G27752, Ubiquitin system component Cue protein: direct
- ATCSA-1 (AT1G27840), Transducin/WD40 repeat-like superfamily protein: direct
- AT1G27850, RUN/FYVE domain protein: direct
- MAP65-8 (AT1G27920), microtubule-associated protein 65-8: direct
- AT1G27921, ncRNA: direct
- AT1G27930, glucuronoxylan 4-O-methyltransferase-like protein (DUF579): direct
- AT1G28310, Dof-type zinc finger DNA-binding family protein: direct
- SRD2 (AT1G28560), snRNA activating complex family protein: direct
- AT1G28570, SGNH hydrolase-type esterase superfamily protein: direct
- AT1G28600, GDSL-like Lipase/Acylhydrolase superfamily protein: direct
- AT1G28610, GDSL-like Lipase/Acylhydrolase superfamily protein: direct
- AT1G29060, Target SNARE coiled-coil domain protein: direct
- ML5 (AT1G29400), MEI2-like protein 5: direct
- PAI3 (AT1G29410), phosphoribosylanthranilate isomerase 3: direct
- AT1G29430, SAUR-like auxin-responsive protein family: direct
- AT1G29500, SAUR-like auxin-responsive protein family: direct
- SAUR68 (AT1G29510), SAUR-like auxin-responsive protein family: direct
- AT1G29630, 5'-3' exonuclease family protein: direct
- AT1G29640, senescence regulator (Protein of unknown function, DUF584): direct
- AT1G29720, Leucine-rich repeat transmembrane protein kinase: direct
- CAB3 (AT1G29910), chlorophyll A/B binding protein 3: direct
- CAB2 (AT1G29920), chlorophyll A/B-binding protein 2: direct
- CAB1 (AT1G29930), chlorophyll A/B binding protein 1: direct
- AT1G30016: direct
- GA2OX2 (AT1G30040), gibberellin 2-oxidase: direct
- AT1G30190, cotton fiber protein: direct
- AT1G30320, Remorin family protein: direct
- ERD4 (AT1G30360), Early-responsive to dehydration stress protein (ERD4): direct
- AT1G30475, uncharacterized protein: direct
- DRT111 (AT1G30480), D111/G-patch domain-containing protein: direct
- AT1G31130, polyadenylate-binding protein 1-B-binding protein: direct
- GOA (AT1G31140), GORDITA: direct
- RUB1 (AT1G31340), uncharacterized protein: direct
- KUF1 (AT1G31350), KAR-UP F-box 1: direct
- XTH30 (AT1G32170), xyloglucan endotransglucosylase/hydrolase 30: direct
- AT1G32530, RING/U-box superfamily protein: direct
- LOL1 (AT1G32540), lsd one like 1: direct
- FdC2 (AT1G32550), 2Fe-2S ferredoxin-like superfamily protein: direct
- CID11 (AT1G32790), CTC-interacting domain 11: direct
- GBSS1 (AT1G32900), UDP-Glycosyltransferase superfamily protein: direct
- AT1G32910, HXXXD-type acyl-transferase family protein: direct
- AT1G32920, uncharacterized protein: direct
- NAC014 (AT1G33060), NAC 014: direct
- AT1G33102, uncharacterized protein: direct
- AT1G33110, MATE efflux family protein: direct
- AT1G33360, ATP-dependent Clp protease: direct
- AT1G33370, tRNA-Gly: direct
- AT1G33415, ncRNA: direct
- AT1G33440, Major facilitator superfamily protein: direct
- AT1G33590, Leucine-rich repeat (LRR) family protein: direct
- AT1G33790, jacalin lectin family protein: direct
- GXMT1 (AT1G33800), glucuronoxylan 4-O-methyltransferase-like protein (DUF579): direct
- AT1G33810, zinc finger/BTB domain protein: direct
- AT1G33970, P-loop containing nucleoside triphosphate hydrolases superfamily protein: direct
- UPF3 (AT1G33980), Smg-4/UPF3 family protein: direct
- IP5PI (AT1G34120), inositol polyphosphate 5-phosphatase I: direct
- SERK2 (AT1G34210), somatic embryogenesis receptor-like kinase 2: direct
- AT1G34220, Regulator of Vps4 activity in the MVB pathway protein: direct
- AT1G34230, pseudo: direct
- AT1G35510, O-fucosyltransferase family protein: direct
- AT1G35610, Cysteine/Histidine-rich C1 domain family protein: direct
- AT1G35612, pseudo: direct
- AT1G35663, pseudo: direct
- CDPK2 (AT1G35670), calcium-dependent protein kinase 2: direct
- ANNAT1 (AT1G35720), annexin 1: direct
- AT1G35735, pseudo: direct
- AT1G36936, pseudo: direct
- AT1G36940, myotubularin-like protein: direct
- NIA2 (AT1G37130), nitrate reductase 2: direct
- MCT1 (AT1G37140), MEI2 C-terminal RRM only like 1: direct
- HCS2 (AT1G37150), holocarboxylase synthetase 2: direct
- ALDH3H1 (AT1G44170), aldehyde dehydrogenase 3H1: direct
- AT1G44835, YbaK/aminoacyl-tRNA synthetase-associated domain-containing protein: direct
- AT1G45120, pseudo: direct
- BGAL5 (AT1G45130), beta-galactosidase 5: direct
- TLL1 (AT1G45201), triacylglycerol lipase-like 1: direct
- AT1G45230, DCL protein (DUF3223): direct
- ABF2 (AT1G45249), abscisic acid responsive elements-binding factor 2: direct
- RD21A (AT1G47128), Granulin repeat cysteine protease family protein: direct
- AT1G48090, calcium-dependent lipid-binding family protein: direct
- MIR161 (AT1G48267), ncRNA: direct
- GCR1 (AT1G48270), G-protein-coupled receptor 1: direct
- AGO1 (AT1G48410), Stabilizer of iron transporter SufD / Polynucleotidyl transferase: direct
- D-CDES (AT1G48420), D-cysteine desulfhydrase: direct
- GLN1;5 (AT1G48470), glutamine synthetase 1;5: direct
- RKL1 (AT1G48480), receptor-like kinase 1: direct
- AT1G48870, Transducin/WD40 repeat-like superfamily protein: direct
- TBL7 (AT1G48880), TRICHOME BIREFRINGENCE-LIKE 7: direct
- AT1G48970, NagB/RpiA/CoA transferase-like superfamily protein: direct
- AT1G48980, 2-oxoglutarate (2OG) and Fe(II)-dependent oxygenase superfamily protein: direct
- AT1G48990, Oleosin family protein: direct
- AT1G49000, uncharacterized protein: direct
- CLE11 (AT1G49005), CLAVATA3/ESR-RELATED 11: direct
- AT1G49010, Duplicated homeodomain-like superfamily protein: direct
- AT1G49310, uncharacterized protein: direct
- TOM6 (AT1G49410), translocase of the outer mitochondrial membrane 6: direct
- AT1G49420, Heavy metal transport/detoxification superfamily protein: direct
- LACS2 (AT1G49430), long-chain acyl-CoA synthetase 2: direct
- AT1G49440, pseudo: direct
- AT1G49590, C2H2 and C2HC zinc fingers superfamily protein: direct
- RBP47A (AT1G49600), RNA-binding protein 47A: direct
- AT1G49750, Leucine-rich repeat (LRR) family protein: direct
- PAB8 (AT1G49760), poly(A) binding protein 8: direct
- AT1G50140, P-loop containing nucleoside triphosphate hydrolases superfamily protein: direct
- SIRB (AT1G50170), sirohydrochlorin ferrochelatase B: direct
- AT1G50410, SNF2 domain-containing protein / helicase domain-containing protein / zinc finger protein-like protein: direct
- SCL3 (AT1G50420), scarecrow-like 3: direct
- ERF3 (AT1G50640), ethylene responsive element binding factor 3: direct
- AT1G51160, SNARE-like superfamily protein: direct
- UCN (AT1G51170), Protein kinase superfamily protein: direct
- AT1G52565, cytochrome P450 family protein: direct
- AT1G52790, 2-oxoglutarate (2OG) and Fe(II)-dependent oxygenase superfamily protein: direct
- NAC019 (AT1G52890), NAC domain containing protein 19: direct
- ATMAP4K ALPHA1 (AT1G53165), Protein kinase superfamily protein: direct
- ERF8 (AT1G53170), ethylene response factor 8: direct
- AT1G53430, Leucine-rich repeat transmembrane protein kinase: direct
- PME2 (AT1G53830), pectin methylesterase 2: direct
- AT1G54110, Membrane fusion protein Use1: direct
- CCX4 (AT1G54115), cation calcium exchanger 4: direct
- AT1G54120, uncharacterized protein: direct
- RSH3 (AT1G54130), RELA/SPOT homolog 3: direct
- CID3 (AT1G54170), CTC-interacting domain 3: direct
- BRX-LIKE3 (AT1G54180), BREVIS RADIX-like 3: direct
- AT1G54215, proline-rich family protein: direct
- AT1G54217, Ribosomal protein L18ae family: direct
- AT1G54220, Dihydrolipoamide acetyltransferase, long form protein: direct
- AT1G55205, uncharacterized protein: direct
- AT1G55210, Disease resistance-responsive (dirigent-like protein) family protein: direct
- AGP21 (AT1G55330), arabinogalactan protein 21: direct
- AT1G55340, hypothetical protein (DUF1639): direct
- DEK1 (AT1G55350), calpain-type cysteine protease family: direct
- AT1G55650, HMG (high mobility group) box protein with ARID/BRIGHT DNA-binding domain-containing protein: direct
- AT1G55660, FBD, F-box and Leucine Rich Repeat domains containing protein: direct
- AT1G55690, Sec14p-like phosphatidylinositol transfer family protein: direct
- AT1G55700, Cysteine/Histidine-rich C1 domain family protein: direct
- AT1G55750, BSD domain (BTF2-like transcription factors, Synapse-associated proteins and DOS2-like proteins): direct
- AT1G55760, BTB/POZ domain-containing protein: direct
- AT1G55770, Plant invertase/pectin methylesterase inhibitor superfamily protein: direct
- AT1G55960, Polyketide cyclase/dehydrase and lipid transport superfamily protein: direct
- HAC4 (AT1G55970), histone acetyltransferase of the CBP family 4: direct
- AT1G56020, serine/arginine repetitive matrix-like protein: direct
- PP2-B13 (AT1G56240), phloem protein 2-B13: direct
- AT1G56242, ncRNA: direct
- PP2-B14 (AT1G56250), phloem protein 2-B14: direct
- MDO1 (AT1G56260), telomere-capping, CST complex subunit: direct
- RGXT3 (AT1G56550), RhamnoGalacturonan specific Xylosyltransferase 1: direct
- AT1G56553, defensin-like protein: direct
- AT1G56630, alpha/beta-Hydrolases superfamily protein: direct
- PAP1 (AT1G56650), production of anthocyanin pigment 1: direct
- BCA6 (AT1G58180), beta carbonic anhydrase 6: direct
- MSL3 (AT1G58200), MSCS-like 3: direct
- ZW18 (AT1G58350), Putative serine esterase family protein: direct
- AT1G59660, Nucleoporin autopeptidase: direct
- GSTU15 (AT1G59670), glutathione S-transferase TAU 15: direct
- AT1G59710, actin cross-linking protein (DUF569): direct
- CRR28 (AT1G59720), Tetratricopeptide repeat (TPR)-like superfamily protein: direct
- AT1G59722, uncharacterized protein: direct
- AT1G59780, NB-ARC domain-containing disease resistance protein: direct
- AT1G59790, Cullin family protein: direct
- AT1G59930, MADS-box family protein: direct
- AT1G59960, NAD(P)-linked oxidoreductase superfamily protein: direct
- AT1G60010, D-ribose-binding periplasmic protein: direct
- AT1G61255, uncharacterized protein: direct
- AT1G61260, cotton fiber (DUF761): direct
- AT1G61795, PAK-box/P21-Rho-binding family protein: direct
- AT1G62301: direct
- AT1G62305, Core-2/I-branching beta-1,6-N-acetylglucosaminyltransferase family protein: direct
- AT1G63290, Aldolase-type TIM barrel family protein: direct
- AT1G63570, Receptor-like protein kinase-related family protein: direct
- AT1G63580, Receptor-like protein kinase-related family protein: direct
- YDA (AT1G63700), Protein kinase superfamily protein: direct
- UBC5 (AT1G63800), ubiquitin-conjugating enzyme 5: direct
- AT1G63810, nucleolar protein: direct
- AT1G63835, pseudo: direct
- AT1G63840, RING/U-box superfamily protein: direct
- AT1G63880, Disease resistance protein (TIR-NBS-LRR class) family: direct
- DAL1 (AT1G63900), E3 Ubiquitin ligase family protein: direct
- AT1G64050, uncharacterized protein: direct
- RBOH F (AT1G64060), respiratory burst oxidase protein F: direct
- CHX16 (AT1G64170), cation/H+ exchanger 16: direct
- AT1G64180, intracellular protein transport protein USO1-like protein: direct
- AT1G64420, tRNA-Ala: direct
- AT1G64430, Pentatricopeptide repeat (PPR) superfamily protein: direct
- RHD1 (AT1G64440), NAD(P)-binding Rossmann-fold superfamily protein: direct
- AT1G64800, DNA binding / transcription factor: direct
- APO1 (AT1G64810), APO RNA-binding protein (DUF794): direct
- Hrd1B (AT1G65040), RING/U-box superfamily protein: direct
- AT1G65050, TRAF-like superfamily protein: direct
- RK1 (AT1G65790), receptor kinase 1: direct
- RK2 (AT1G65800), receptor kinase 2: direct
- AT1G65810, P-loop containing nucleoside triphosphate hydrolases superfamily protein: direct
- AT1G66190, uncharacterized protein: direct
- GSR2 (AT1G66200), uncharacterized protein: direct
- AT1G66245, uncharacterized protein: direct
- AT1G66250, O-Glycosyl hydrolases family 17 protein: direct
- AT1G66480, plastid movement impaired 2: direct
- AT1G66720, S-adenosyl-L-methionine-dependent methyltransferases superfamily protein: direct
- MIR163 (AT1G66725), ncRNA: direct
- LIG6 (AT1G66730), DNA LIGASE 6: direct
- AT1G66920, Protein kinase superfamily protein: direct
- AT1G66930, Protein kinase superfamily protein: direct
- SNC4 (AT1G66980), suppressor of npr1-1 constitutive 4: direct
- AT1G67000, Protein kinase superfamily protein: direct
- RTFL21 (AT1G67265), ROTUNDIFOLIA like 21: direct
- AT1G67350, NADH-ubiquinone oxidoreductase: direct
- AT1G67680, SRP72 RNA-binding domain-containing protein: direct
- AT1G67690, Zincin-like metalloproteases family protein: direct
- KCR1 (AT1G67730), beta-ketoacyl reductase 1: direct
- PSBY (AT1G67740), photosystem II BY: direct
- AT1G67750, Pectate lyase family protein: direct
- AT1G67760, TCP-1/cpn60 chaperonin family protein: direct
- TEL2 (AT1G67770), terminal EAR1-like 2: direct
- CLE8 (AT1G67775), CLAVATA3/ESR-RELATED 8: direct
- AT1G67850, lysine ketoglutarate reductase trans-splicing protein (DUF707): direct
- AT1G67855, uncharacterized protein: direct
- AT1G67856, RING/U-box superfamily protein: direct
- AT1G67900, Phototropic-responsive NPH3 family protein: direct
- AT1G67910, uncharacterized protein: direct
- AT1G68360, C2H2 and C2HC zinc fingers superfamily protein: direct
- BBX14 (AT1G68520), B-box type zinc finger protein with CCT domain-containing protein: direct
- AT1G68580, Agenet and bromo-adjacent homology (BAH) domain-containing protein: direct
- AT1G68585, uncharacterized protein: direct
- RTFL15 (AT1G68825), ROTUNDIFOLIA like 15: direct
- STN7 (AT1G68830), Serine/Threonine kinase domain protein: direct
- AT1G68875, uncharacterized protein: direct
- PHYLLO (AT1G68890), 2-oxoglutarate decarboxylase/hydro-lyase/magnesium ion-binding protein: direct
- AT1G69030, BSD domain-containing protein: direct
- AT1G69130, tRNA-Ile: direct
- AT1G69150, Cysteine/Histidine-rich C1 domain family protein: direct
- AT1G69160, suppressor: direct
- AT1G69330, RING/U-box superfamily protein: direct
- AT1G69340, appr-1-p processing enzyme family protein: direct
- AT1G69420, DHHC-type zinc finger family protein: direct
- AT1G69680, ran guanine nucleotide release factor, putative (Mog1/PsbP/DUF1795-like photosystem II reaction center PsbP family protein): direct
- AT1G69760, suppressor SRP40-like protein: direct
- CMT3 (AT1G69770), chromomethylase 3: direct
- ATHB13 (AT1G69780), Homeobox-leucine zipper protein family: direct
- AT1G69800, Cystathionine beta-synthase (CBS) protein: direct
- NRT1:2 (AT1G69850), nitrate transporter 1:2: direct
- AT1G70200, RNA-binding (RRM/RBD/RNP motifs) family protein: direct
- TPS8 (AT1G70290), trehalose-6-phosphatase synthase S8: direct
- KUP6 (AT1G70300), K+ uptake permease 6: direct
- PG2 (AT1G70370), polygalacturonase 2: direct
- AT1G70420, DNA ligase-like protein, putative (DUF1645): direct
- CRK2 (AT1G70520), cysteine-rich RLK (RECEPTOR-like protein kinase) 2: direct
- CRK3 (AT1G70530), cysteine-rich RLK (RECEPTOR-like protein kinase) 3: direct
- AT1G70550, NEP-interacting protein, putative (DUF239): direct
- AT1G70581, ncRNA: direct
- AT1G70590, F-box family protein: direct
- TIFY7 (AT1G70700), TIFY domain/Divergent CCT motif family protein: direct
- GH9B1 (AT1G70710), glycosyl hydrolase 9B1: direct
- MLP43 (AT1G70890), MLP-like protein 43: direct
- CLE17 (AT1G70895), CLAVATA3/ESR-RELATED 17: direct
- AT1G70900, uncharacterized protein: direct
- PIN3 (AT1G70940), Auxin efflux carrier family protein: direct
- AT1G70944, uncharacterized protein: direct
- MYBL2 (AT1G71030), MYB-like 2: direct
- LPR2 (AT1G71040), Cupredoxin superfamily protein: direct
- AT1G71370, DEA(D/H)-box RNA helicase family protein: direct
- CEL3 (AT1G71380), cellulase 3: direct
- AT1G71500, Rieske (2Fe-2S) domain-containing protein: direct
- AT1G71520, Integrase-type DNA-binding superfamily protein: direct
- PDE338 (AT1G71720), Nucleic acid-binding proteins superfamily: direct
- AT1G72010, TCP family transcription factor: direct
- AT1G72060, serine-type endopeptidase inhibitor: direct
- AT1G72070, Chaperone DnaJ-domain superfamily protein: direct
- PATL1 (AT1G72150), PATELLIN 1: direct
- AT1G72160, Sec14p-like phosphatidylinositol transfer family protein: direct
- AT1G72190, D-isomer specific 2-hydroxyacid dehydrogenase family protein: direct
- PSY1R (AT1G72300), Leucine-rich receptor-like protein kinase family protein: direct
- AT1G72500, inter alpha-trypsin inhibitor, heavy chain-like protein: direct
- AT1G72510, DUF1677 family protein (DUF1677): direct
- AT1G72620, alpha/beta-Hydrolases superfamily protein: direct
- ELF4-L2 (AT1G72630), ELF4-like 2: direct
- NF-YA3 (AT1G72830), nuclear factor Y, subunit A3: direct
- AT1G72840, Disease resistance protein (TIR-NBS-LRR class): direct
- AT1G73020, anoctamin-like protein: direct
- VPS46.2 (AT1G73030), SNF7 family protein: direct
- AT1G73230, Nascent polypeptide-associated complex NAC: direct
- AT1G73240, nucleoporin protein Ndc1-Nup protein: direct
- AT1G73390, Endosomal targeting BRO1-like domain-containing protein: direct
- AT1G73400, Pentatricopeptide repeat (PPR) superfamily protein: direct
- SARD1 (AT1G73805), Calmodulin binding protein-like protein: direct
- AT1G73810, Core-2/I-branching beta-1,6-N-acetylglucosaminyltransferase family protein: direct
- ARP4A (AT1G73910), actin-related proteins 4A: direct
- AT1G73920, alpha/beta-Hydrolases superfamily protein: direct
- AT1G74088, galacturonosyltransferase: direct
- AT1G74280, alpha/beta-Hydrolases superfamily protein: direct
- AT1G74290, alpha/beta-Hydrolases superfamily protein: direct
- AT1G74300, alpha/beta-Hydrolases superfamily protein: direct
- DPMS2 (AT1G74340), dolichol phosphate-mannose biosynthesis regulatory protein-like protein: direct
- AT1G74360, Leucine-rich repeat protein kinase family protein: direct
- AT1G74460, GDSL-like Lipase/Acylhydrolase superfamily protein: direct
- AT1G74470, Pyridine nucleotide-disulfide oxidoreductase family protein: direct
- TIFY10B (AT1G74950), TIFY domain/Divergent CCT motif family protein: direct
- FAB1 (AT1G74960), fatty acid biosynthesis 1: direct
- AT1G75090, DNA glycosylase superfamily protein: direct
- JAC1 (AT1G75100), J-domain protein required for chloroplast accumulation response 1: direct
- AT1G75170, Sec14p-like phosphatidylinositol transfer family protein: direct
- AT1G75180, Erythronate-4-phosphate dehydrogenase family protein: direct
- AT1G75190, uncharacterized protein: direct
- AT1G75200, flavodoxin family protein / radical SAM domain-containing protein: direct
- UBC16 (AT1G75440), ubiquitin-conjugating enzyme 16: direct
- CKX5 (AT1G75450), cytokinin oxidase 5: direct
- GH9B7 (AT1G75680), glycosyl hydrolase 9B7: direct
- LQY1 (AT1G75690), DnaJ/Hsp40 cysteine-rich domain superfamily protein: direct
- AT1G75710, C2H2-like zinc finger protein: direct
- AT1G75717, uncharacterized protein: direct
- CLV1 (AT1G75820), Leucine-rich receptor-like protein kinase family protein: direct
- AT1G76120, Pseudouridine synthase family protein: direct
- AMY2 (AT1G76130), alpha-amylase-like 2: direct
- ERD14 (AT1G76180), Dehydrin family protein: direct
- AT1G76185, NADH-ubiquinone oxidoreductase chain: direct
- CYCB2;4 (AT1G76310), CYCLIN B2;4: direct
- FRS4 (AT1G76320), FAR1-related sequence 4: direct
- AT1G76510, ARID/BRIGHT DNA-binding domain-containing protein: direct
- AT1G76520, Auxin efflux carrier family protein: direct
- AT1G76580, Squamosa promoter-binding protein-like (SBP domain) transcription factor family protein: direct
- AT1G76880, Duplicated homeodomain-like superfamily protein: direct
- IDL5 (AT1G76952), inflorescence deficient in abscission (IDA)-like 5: direct
- AT1G76954, Defensin-like (DEFL) family protein: direct
- AT1G76980, patatin-like phospholipase domain protein: direct
- ACR3 (AT1G76990), ACT domain repeat 3: direct
- AT1G76994, uncharacterized protein: direct
- SKP2B (AT1G77000), RNI-like superfamily protein: direct
- AT1G77060, Phosphoenolpyruvate carboxylase family protein: direct
- MAF1 (AT1G77080), K-box region and MADS-box transcription factor family protein: direct
- AT1G77620, P-loop containing nucleoside triphosphate hydrolases superfamily protein: direct
- LYM3 (AT1G77630), Peptidoglycan-binding LysM domain-containing protein: direct
- AT1G77640, Integrase-type DNA-binding superfamily protein: direct
- AT1G77650, F-box associated ubiquitination effector family protein: direct
- PIP5K2 (AT1G77740), phosphatidylinositol-4-phosphate 5-kinase 2: direct
- AT1G77790, Glycosyl hydrolase superfamily protein: direct
- AT1G77800, PHD finger family protein: direct
- AT1G77992, ncRNA: direct
- AT1G78010, tRNA modification GTPase: direct
- AT1G78020, senescence-associated family protein, putative (DUF581): direct
- AUF1 (AT1G78100), F-box family protein: direct
- TPR12 (AT1G78120), Tetratricopeptide repeat (TPR)-like superfamily protein: direct
- UNE2 (AT1G78130), Major facilitator superfamily protein: direct
- TSD2 (AT1G78240), S-adenosyl-L-methionine-dependent methyltransferases superfamily protein: direct
- MSL6 (AT1G78610), mechanosensitive channel of small conductance-like 6: direct
- AT1G78620, integral membrane protein (Protein of unknown function DUF92, transmembrane): direct
- emb1473 (AT1G78630), Ribosomal protein L13 family protein: direct
- AT1G78820, D-mannose binding lectin protein with Apple-like carbohydrate-binding domain-containing protein: direct
- AT1G78830, Curculin-like (mannose-binding) lectin family protein: direct
- AT1G78880, Ubiquitin-specific protease family C19-related protein: direct
- AT1G78890, uncharacterized protein: direct
- AT1G79120, Ubiquitin carboxyl-terminal hydrolase family protein: direct
- OCT5 (AT1G79410), organic cation/carnitine transporter5: direct
- AT1G79420, C-type mannose receptor (DUF620): direct
- AT1G79630, Protein phosphatase 2C family protein: direct
- AT1G79640, Protein kinase superfamily protein: direct
- FRS8 (AT1G80010), FAR1-related sequence 8: direct
- AT1G80020, pseudo: direct
- TMM (AT1G80080), Leucine-rich repeat (LRR) family protein: direct
- HP6 (AT1G80100), histidine phosphotransfer protein 6: direct
- AT1G80280, alpha/beta-Hydrolases superfamily protein: direct
- AT1G80290, Nucleotide-diphospho-sugar transferases superfamily protein: direct
- ERH3 (AT1G80350), P-loop containing nucleoside triphosphate hydrolases superfamily protein: direct
- CYCA2;4 (AT1G80370), Cyclin A2;4: direct
- AT1G80380, P-loop containing nucleoside triphosphate hydrolases superfamily protein: direct
- TPR1 (AT1G80490), TOPLESS-related 1: direct
- AT1G80500, SNARE-like superfamily protein: direct
- NRAMP1 (AT1G80830), natural resistance-associated macrophage protein 1: direct
- AT2G01260, hypothetical protein (DUF789): direct
- QSOX2 (AT2G01270), quiescin-sulfhydryl oxidase 2: direct
- AT2G01330, nucleotide binding protein: direct
- At17.1 (AT2G01340), plastid movement impaired protein: direct
- AT2G01410, NHL domain-containing protein: direct
- PIN4 (AT2G01420), Auxin efflux carrier family protein: direct
- EXGT-A3 (AT2G01850), endoxyloglucan transferase A3: direct
- EMB975 (AT2G01860), Tetratricopeptide repeat (TPR)-like superfamily protein: direct
- CYCJ18 (AT2G01905), cyclin J18: direct
- ATMAP65-6 (AT2G01910), Microtubule associated protein (MAP65/ASE1) family protein: direct
- PTR4 (AT2G02020), Major facilitator superfamily protein: direct
- AT2G02050, NADH-ubiquinone oxidoreductase B18 subunit: direct
- SUT2 (AT2G02860), sucrose transporter 2: direct
- PKS1 (AT2G02950), phytochrome kinase substrate 1: direct
- AT2G03240, EXS (ERD1/XPR1/SYG1) family protein: direct
- WRKY3 (AT2G03340), WRKY DNA-binding protein 3: direct
- AT2G03350, DUF538 family protein (Protein of unknown function, DUF538): direct
- AT2G03430, Ankyrin repeat family protein: direct
- NRP1 (AT2G03440), NAP1-related protein 1: direct
- MIR398a (AT2G03445), miscRNA: direct
- AT2G03550, alpha/beta-Hydrolases superfamily protein: direct
- SPR1 (AT2G03680), spiral1: direct
- AT2G03690, coenzyme Q biosynthesis Coq4 family protein / ubiquinone biosynthesis Coq4 family protein: direct
- AT2G03700, tRNA-Thr: direct
- SEP4 (AT2G03710), K-box region and MADS-box transcription factor family protein: direct
- AT2G03740, late embryogenesis abundant domain-containing protein / LEA domain-containing protein: direct
- AT2G03750, P-loop containing nucleoside triphosphate hydrolases superfamily protein: direct
- AT2G03980, GDSL-like Lipase/Acylhydrolase superfamily protein: direct
